MNXR113084: CDP-1L-myo-inositol:1L-myo-inositol 1-phosphate myo-inositolphosphotransferase

Reaction: CMP + H(+) + bis(1L-myo-inositol) 3,1'-phosphate 1-phosphate = 1D-myo-inositol 3-phosphate + CDP-1L-myo-inositol
Mass and charge balanced.
Compounds:
- CMP (MNXM1103302; chebi:60377), C9H12N3O8P, charge -2, SMILES NC1=NC(=O)N([C@@H]2O[C@H](COP(=O)([O-])[O-])[C@@H](O)[C@H]2O)C=C1
- H(+) (MNXM1; mnx:PROTON), H, charge 1, SMILES [H+]
- bis(1L-myo-inositol) 3,1'-phosphate 1-phosphate (MNXM5076; chebi:62576), C12H21O17P2, charge -3, SMILES O=P([O-])([O-])O[C@H]1[C@@H](O)[C@@H](OP(=O)([O-])O[C@@H]2[C@@H](O)[C@H](O)[C@@H](O)[C@H](O)[C@@H]2O)[C@H](O)[C@@H](O)[C@@H]1O
- 1D-myo-inositol 3-phosphate (MNXM1364686; chebi:58401), C6H11O9P, charge -2, SMILES O=P([O-])([O-])O[C@@H]1[C@@H](O)[C@H](O)[C@@H](O)[C@H](O)[C@@H]1O
- CDP-1L-myo-inositol (MNXM2648; chebi:62573), C15H23N3O16P2, charge -2, SMILES NC1=NC(=O)N([C@@H]2O[C@H](COP(=O)([O-])OP(=O)([O-])O[C@@H]3[C@@H](O)[C@H](O)[C@@H](O)[C@H](O)[C@@H]3O)[C@@H](O)[C@H]2O)C=C1
EC numbers: 2.7.8.34 (CDP-L-myo-inositol myo-inositolphosphotransferase)

The same reaction in each source database:
- KEGG R09670 (CDP-1L-myo-inositol:1L-myo-inositol 1-phosphate myo-inositolphosphotransferase): CDP-1L-myo-inositol + 1D-myo-Inositol 3-phosphate <=> CMP + Bis(1L-myo-inositol)-3,1'-phosphate 1-phosphate
- MetaCyc RXN-11879: CDP-1L-myo-inositol + 1D-myo-inositol 3-monophosphate => H+ + CMP + bis(1L-myo-inositol) 3,1'-phosphate 1-phosphate
- Rhea 31327: CDP-1L-myo-inositol + 1D-myo-inositol 3-phosphate = bis(1L-myo-inositol) 3,1'-phosphate 1-phosphate + CMP + H(+)
- ModelSEED rxn16513 (CDP-1L-myo-inositol:1L-myo-inositol 1-phosphate myo-inositolphosphotransferase; CDP-L-myo-inositol myo-inositolphosphotransferase; CDP-inositol:inositol-1-phosphate transferase (bifunctional CTP:inositol-1-phosphate cytidylyltransferase/CDP-inositol:inositol-1-phosphate transferase (IPCT/DIPPS)); DIPPS (bifunctional CTP:inositol-1-phosphate cytidylyltransferase/CDP-inositol:inositol-1-phosphate transferase (IPCT/DIPPS)); R09670): Inositol 3-phosphate + CDP-1L-myo-inositol = CMP + H+ + Bis(1L-myo-inositol)-3,1'-phosphate 1-phosphate
